Isochenodeoxycholate
KEGG compound C17660
Also called: Isochenodeoxycholic acid; 3beta,7alpha-Dihydroxy-5beta-cholanic acid

Properties:
- Formula: C24H40O4
- Exact mass: 392.2927
- Mol weight: 392.57

Pathways:
- Secondary bile acid biosynthesis (map00121)

Classification:
- Lipids > ST  Sterol lipids > ST04 Bile acids and derivatives > ST0401 C24 bile acids, alcohols, and derivatives

Cross-references:
- CAS: 566-24-5
- PubChem: 96024003
- ChEBI: 88102
- LIPIDMAPS: LMST04010034
- NIKKAJI: J21.478G
